Soot (part 2 of 2)
Homo sapiens, Comparative Toxicogenomics Database, MeSH D053260

- [Ozone results in increased abundance of Soot metabolite] which results in increased expression of PRKAG3 mRNA (PMID 28410501)
- [Soot co-treated with Benzo(a)pyrene] results in decreased expression of PSMC3 protein modified form (PMID 24464499)
- [Soot co-treated with Benzo(a)pyrene] results in increased expression of PSMC5 protein (PMID 24464499)
- [W 7 co-treated with Soot] results in increased expression of PTGS1 mRNA (PMID 33772346)
- W 7 inhibits the reaction [Soot results in increased expression of PXDN mRNA] (PMID 33772346)
- [Ozone results in increased abundance of Soot metabolite] which results in increased expression of PXDNL mRNA (PMID 28410501)
- [Soot co-treated with Benzo(a)pyrene] results in decreased expression of RDX protein (PMID 24464499)
- [Soot co-treated with Sulfates] affects the methylation of RELA promoter (PMID 25395096)
- [Ozone results in increased abundance of Soot metabolite] which results in decreased expression of RORA mRNA (PMID 28410501)
- [Soot co-treated with Sulfates] affects the methylation of RPS6KB1 promoter (PMID 25395096)
- [Ozone results in increased abundance of Soot metabolite] which results in decreased expression of RUBCN mRNA (PMID 28410501)
- [Soot co-treated with Benzo(a)pyrene] results in decreased expression of SDHA protein modified form (PMID 24464499)
- [W 7 co-treated with Soot] results in increased expression of SELENOS mRNA (PMID 33772346)
- [[Vehicle Emissions results in increased abundance of Air Pollutants] which results in increased abundance of Soot] which results in increased expression of SFTPD protein (PMID 37141245)
- [Ozone results in increased abundance of Soot metabolite] which results in increased expression of SLC8A1 mRNA (PMID 28410501)
- [W 7 co-treated with Soot] results in increased expression of SOD2 mRNA (PMID 33772346)
- [[Vehicle Emissions results in increased abundance of Soot] co-treated with [Air Pollutants results in increased abundance of [Sulfur Dioxide co-treated with Nitrogen Dioxide]]] results in increased expression of SOD3 mRNA (PMID 35736886)
- [Vehicle Emissions results in increased abundance of Soot] which results in increased expression of SOD3 mRNA (PMID 35736886)
- Soot promotes the reaction [Lipopolysaccharides results in increased secretion of SPP1 protein] (PMID 25216247)
- [Ozone results in increased abundance of Soot metabolite] which results in decreased expression of SRC mRNA (PMID 28410501)
- [Soot co-treated with Benzo(a)pyrene] results in increased expression of SRPK1 protein modified form (PMID 24464499)
- [Soot co-treated with Sulfates] affects the methylation of STAT1 promoter (PMID 25395096)
- [Soot co-treated with Benzo(a)pyrene] results in increased expression of TAF15 protein modified form (PMID 24464499)
- [Ozone results in increased abundance of Soot metabolite] which results in decreased expression of TBC1D17 mRNA (PMID 28410501)
- [[Vehicle Emissions results in increased abundance of Soot] co-treated with [Air Pollutants results in increased abundance of [Sulfur Dioxide co-treated with Nitrogen Dioxide]]] results in increased expression of TIMP1 mRNA (PMID 35736886)
- [Vehicle Emissions results in increased abundance of Soot] which results in increased expression of TNF mRNA (PMID 35736886)
- [Ozone results in increased abundance of Soot metabolite] which results in decreased expression of TNFRSF4 mRNA (PMID 28410501)
- [Soot co-treated with Benzo(a)pyrene] results in increased expression of TPM4 protein modified form (PMID 24464499)
- [Ozone results in increased abundance of Soot metabolite] which results in decreased expression of TXNRD1 mRNA (PMID 28410501)
- W 7 inhibits the reaction [Soot results in increased expression of TXNRD2 mRNA] (PMID 33772346)
- [Soot co-treated with Benzo(a)pyrene] results in increased expression of U2AF2 protein (PMID 24464499)
- [Soot co-treated with Benzo(a)pyrene] results in increased expression of UBE2N protein modified form (PMID 24464499)
- W 7 inhibits the reaction [Soot results in increased expression of UCP2 mRNA] (PMID 33772346)
- [Soot co-treated with Benzo(a)pyrene] results in increased expression of UGDH protein modified form (PMID 24464499)
- [Soot co-treated with Benzo(a)pyrene] results in increased expression of UQCRFS1 protein modified form (PMID 24464499)
- [Soot co-treated with Benzo(a)pyrene] results in decreased expression of VCP protein modified form (PMID 24464499)
- [Soot co-treated with Benzo(a)pyrene] results in increased expression of VIM protein modified form (PMID 24464499)
- XPO5 gene SNP affects the susceptibility to Soot (PMID 26724585)

Effects on cell and tissue processes:
- Acetylcysteine inhibits the reaction [Soot analog results in increased apoptotic process], in A549 Cells (PMID 30240709)
- bafilomycin A1 inhibits the reaction [Soot analog results in increased apoptotic process], in A549 Cells (PMID 30240709)
- MK 2206 inhibits the reaction [Soot analog results in increased apoptotic process], in A549 Cells (PMID 30240709)
- Soot analog results in increased apoptotic process, in A549 Cells (PMID 30240709)
- Soot results in increased ATP hydrolysis activity, in Erythrocytes (PMID 31860784)
- Soot analog results in increased autophagosome assembly, in A549 Cells (PMID 30240709)
- Soot analog results in increased cell death, in Bronchi, Epithelial Cells (PMID 27298188)
- Soot results in increased cell death, in Bronchi, Epithelial Cells (PMID 27298188)
- Soot affects cell migration, in Endothelial Cells, Cell Line (PMID 24464499)
- Soot results in increased cell population proliferation, in Monocytes, Cell Line, Tumor (PMID 24669321)
- [Soot co-treated with Palmitic Acid] results in increased cellular lipid biosynthetic process, in Hep G2 Cells (PMID 24121055)
- Soot results in decreased cellular metabolic process, in Bronchi, Epithelial Cells, Cell Line (PMID 32932874)
- Soot results in increased cellular response to DNA damage stimulus, in Hep G2 Cells (PMID 24121055)
- Soot results in increased cellular response to DNA damage stimulus, in Bronchi, Epithelial Cells (PMID 27298188)
- [[[Vehicle Emissions results in increased abundance of Air Pollutants] which results in increased abundance of Soot] which results in increased cellular response to oxidative stress] which results in increased abundance of 8-epi-prostaglandin F2alpha, in Lung (PMID 37141245)
- Soot affects cholesterol biosynthetic process, in Serum (PMID 26967543)
- AGO1 gene SNP affects the reaction [[Air Pollutants results in increased abundance of Soot] which results in decreased cognition], in Brain (PMID 26724585)
- AGO1 gene SNP affects the reaction [[Vehicle Emissions results in increased abundance of Soot] which results in decreased cognition], in Brain (PMID 26724585)
- GEMIN4 gene SNP affects the reaction [[Air Pollutants results in increased abundance of Soot] which results in decreased cognition], in Brain (PMID 26724585)
- GEMIN4 gene SNP affects the reaction [[Vehicle Emissions results in increased abundance of Soot] which results in decreased cognition], in Brain (PMID 26724585)
- Soot results in decreased cognition, in Brain (PMID 27259001)
- XPO5 gene SNP affects the reaction [[Air Pollutants results in increased abundance of Soot] which results in decreased cognition], in Brain (PMID 26724585)
- XPO5 gene SNP affects the reaction [[Vehicle Emissions results in increased abundance of Soot] which results in decreased cognition], in Brain (PMID 26724585)
- Soot results in increased cytokine production involved in inflammatory response, in Serum (PMID 22336131)
- Soot results in increased cytokine production involved in inflammatory response, in Blood (PMID 34014775)
- Soot affects cytoskeleton organization, in Endothelial Cells, Cell Line (PMID 24464499)
- Soot results in increased DNA hypomethylation, in Blood Buffy Coat (PMID 21385671)
- Soot affects DNA methylation, in Leukocytes (PMID 23566092)
- Soot results in decreased DNA methylation on cytosine within a CG sequence, in Blood, Leukocytes (PMID 25769179)
- Soot results in increased DNA methylation on cytosine within a CG sequence, in Mouth Mucosa, Epithelial Cells (PMID 28630656)
- Soot affects gene expression, in Blood (PMID 25564368)
- Soot results in increased gene expression, in Serum (PMID 19884647)
- Soot analog results in decreased glutathione biosynthetic process, in Bronchi, Epithelial Cells (PMID 27298188)
- Soot results in decreased glutathione biosynthetic process, in Bronchi, Epithelial Cells (PMID 27298188)
- [Soot affects glutathione metabolic process] which results in decreased abundance of Glutathione, in Bronchi, Epithelial Cells, Cell Line, Transformed (PMID 21626191)
- Soot results in decreased glutathione peroxidase activity, in Erythrocytes (PMID 31860784)
- Soot affects histone modification, in Blood, Leukocytes (PMID 27918982)
- Soot affects inflammatory response, in Plasma (PMID 26967543)
- Soot results in increased inflammatory response, in Plasma (PMID 23717615)
- Soot results in increased interleukin-1 beta production, in Serum (PMID 22336131)
- Soot results in increased interleukin-6 production, in Serum (PMID 22336131)
- Soot results in increased interleukin-8 production, in Serum (PMID 22336131)
- Soot results in decreased leukocyte homeostasis, in Leukocytes (PMID 30826618)
- Soot affects methylation, in Blood (PMID 25395096)
- Soot results in increased mRNA methylation, in Blood (PMID 32791345)
- Soot results in increased negative regulation of cell population proliferation, in Human Umbilical Vein Endothelial Cells (PMID 31022427)
- Soot results in increased negative regulation of membrane potential, in Cell Line, Endothelium (PMID 35776887)
- Soot results in decreased phagocytosis, in Monocytes, Cell Line, Tumor (PMID 24669321)
- SQSTM1 protein promotes the reaction [Soot results in increased positive regulation of autophagy], in Cell Line, Endothelium (PMID 35776887)
- Soot results in increased positive regulation of cell death, in Bronchioles, Epithelial Cells, Cell Line (PMID 23634900)
- Soot affects positive regulation of cell population proliferation, in Endothelial Cells, Cell Line (PMID 24464499)
- [Soot co-treated with Benzo(a)pyrene] affects positive regulation of cell population proliferation, in Endothelial Cells, Cell Line (PMID 24464499)
- 1,2-bis(2-aminophenoxy)ethane-N,N,N',N'-tetraacetic acid inhibits the reaction [Soot results in increased positive regulation of cytosolic calcium ion concentration], in A549 Cells (PMID 33772346)
- Soot results in increased positive regulation of cytosolic calcium ion concentration, in A549 Cells, Cytosol (PMID 33772346)
- Verapamil inhibits the reaction [Soot results in increased positive regulation of cytosolic calcium ion concentration], in A549 Cells (PMID 33772346)
- [Soot co-treated with Lipopolysaccharides] results in increased positive regulation of interleukin-1 beta production, in Blood, Monocytes (PMID 25216247)
- Soot inhibits the reaction [Lipopolysaccharides results in increased positive regulation of interleukin-1 beta production], in Blood, Monocytes (PMID 25216247)
- [Allergens results in increased positive regulation of isotype switching to IgE isotypes] which results in increased susceptibility to Soot, in Mouth Mucosa (PMID 28588744)
- [[Allergens results in increased positive regulation of isotype switching to IgE isotypes] which results in increased susceptibility to Soot] which results in decreased methylation of IL4 promoter, in Mouth Mucosa (PMID 28588744)
- [[Allergens results in increased positive regulation of isotype switching to IgE isotypes] which results in increased susceptibility to Soot] which results in decreased methylation of NOS2 promoter, in Mouth Mucosa (PMID 28588744)
- Soot results in increased positive regulation of mitochondrial calcium ion concentration, in A549 Cells, Mitochondria (PMID 33772346)
- Soot results in increased positive regulation of mitochondrial membrane potential, in A549 Cells, Mitochondrial Membranes (PMID 33772346)
- 1,2-bis(2-aminophenoxy)ethane-N,N,N',N'-tetraacetic acid inhibits the reaction [Soot results in increased positive regulation of reactive oxygen species biosynthetic process], in A549 Cells (PMID 33772346)
- Soot results in increased positive regulation of reactive oxygen species biosynthetic process, in Monocytes, Cells, Cultured (PMID 27311922)
- Soot results in increased positive regulation of reactive oxygen species biosynthetic process, in Granulocytes, Cells, Cultured (PMID 27311922)
- Soot results in increased positive regulation of reactive oxygen species biosynthetic process, in Bronchi, Epithelium, Cell Line, Tumor (PMID 28649040)
- Soot results in increased positive regulation of reactive oxygen species biosynthetic process, in A549 Cells, Cytosol (PMID 33772346)
- Soot results in increased positive regulation of reactive oxygen species biosynthetic process, in A549 Cells, Mitochondria (PMID 33772346)
- Soot results in increased positive regulation of reactive oxygen species biosynthetic process, in Cell Line, Endothelium (PMID 35776887)
- Verapamil inhibits the reaction [Soot results in increased positive regulation of reactive oxygen species biosynthetic process], in A549 Cells (PMID 33772346)
- W 7 inhibits the reaction [Soot results in increased positive regulation of reactive oxygen species biosynthetic process], in A549 Cells (PMID 33772346)
- Soot results in increased production of molecular mediator involved in inflammatory response, in Plasma (PMID 17182639)
- Soot results in increased protein oxidation, in Bronchi, Epithelial Cells, Cell Line (PMID 32932874)
- bafilomycin A1 inhibits the reaction [Soot analog results in increased reactive oxygen species biosynthetic process], in A549 Cells (PMID 30240709)
- benzoylcarbonyl-aspartyl-glutamyl-valyl-aspartyl-fluoromethyl ketone inhibits the reaction [Soot analog results in increased reactive oxygen species biosynthetic process], in A549 Cells (PMID 30240709)
- Soot analog results in increased reactive oxygen species biosynthetic process, in Bronchi, Epithelial Cells (PMID 27298188)
- Soot analog results in increased reactive oxygen species biosynthetic process, in A549 Cells (PMID 30240709)
- Soot results in increased reactive oxygen species biosynthetic process, in Lung, Cell Line, Tumor (PMID 26838041)
- Soot results in increased reactive oxygen species biosynthetic process, in Bronchi, Epithelial Cells (PMID 27298188)
- [6-hydroxy-2,5,7,8-tetramethylchroman-2-carboxylic acid results in increased reactive oxygen species metabolic process] inhibits the reaction [Soot results in increased abundance of Reactive Oxygen Species], in A549 Cells (PMID 33772346)
- Acetylcysteine inhibits the reaction [[Soot affects reactive oxygen species metabolic process] which results in increased abundance of Reactive Oxygen Species], in Bronchi, Epithelial Cells, Cell Line, Transformed (PMID 21626191)
- [Acetylcysteine results in increased reactive oxygen species metabolic process] inhibits the reaction [Soot results in increased abundance of Reactive Oxygen Species], in A549 Cells (PMID 33772346)
- [Oleic Acid co-treated with Palmitic Acid] promotes the reaction [Soot results in increased reactive oxygen species metabolic process], in Hep G2 Cells (PMID 24121055)
- Soot affects reactive oxygen species metabolic process, in Pulmonary Alveoli, Macrophages, Cells, Cultured (PMID 10541885)
- Soot affects reactive oxygen species metabolic process, in Blood, Monocytes, Cells, Cultured (PMID 10541885)
- [Soot affects reactive oxygen species metabolic process] which results in increased abundance of Reactive Oxygen Species, in Pulmonary Alveoli, Macrophages, Cells, Cultured (PMID 10541885)
- [Soot affects reactive oxygen species metabolic process] which results in increased abundance of Reactive Oxygen Species, in Blood, Monocytes, Cells, Cultured (PMID 10541885)
- [Soot affects reactive oxygen species metabolic process] which results in increased abundance of Reactive Oxygen Species, in Bronchi, Epithelial Cells, Cell Line, Transformed (PMID 21626191)
- Soot results in increased reactive oxygen species metabolic process, in Hep G2 Cells (PMID 24121055)
- [DDX20 gene SNP affects the susceptibility to Soot] which affects regulation of blood pressure, in Cardiovascular System (PMID 20211803)
- [DGCR8 gene SNP affects the susceptibility to Soot] which affects regulation of blood pressure, in Cardiovascular System (PMID 20211803)
- [DICER1 gene SNP affects the susceptibility to Soot] which affects regulation of blood pressure, in Cardiovascular System (PMID 20211803)
- [GEMIN4 gene SNP affects the susceptibility to Soot] which affects regulation of blood pressure, in Cardiovascular System (PMID 20211803)
- Soot affects regulation of blood pressure, in Cardiovascular System (PMID 20049130, 26967543, 33486990)
- Soot affects regulation of catalytic activity, in Endothelial Cells, Cell Line (PMID 24464499)
- [Air Pollutants results in increased abundance of Soot] which affects regulation of DNA methylation, in Blood, Leukocytes (PMID 28843141)
- Soot affects regulation of gene expression, in Serum (PMID 22336131)
- Soot affects regulation of heart contraction, in Heart (PMID 26546332)
- Soot affects regulation of heart rate, in Heart (PMID 26967543)
- Soot affects regulation of heart rate by cardiac conduction, in Heart Ventricles (PMID 20194081)
- [Air Pollutants results in increased abundance of Soot] which affects regulation of miRNA metabolic process, in Blood Buffy Coat (PMID 24257509)
- [Air Pollutants results in increased abundance of Soot] which affects regulation of mitochondrial DNA metabolic process, in Mitochondria (PMID 37192320)
- Soot affects regulation of mitochondrial membrane potential, in Bronchi, Epithelial Cells (PMID 27298188)
- Soot analog affects regulation of mitochondrial membrane potential, in Bronchi, Epithelial Cells (PMID 27298188)
- Soot analog affects regulation of mitochondrial membrane potential, in A549 Cells (PMID 30240709)
- Soot results in decreased respiratory system process, in Lung (PMID 31301585, 31861594)
- Soot results in decreased superoxide dismutase activity, in Erythrocytes (PMID 31860784)
- Soot results in increased tumor necrosis factor production, in Serum (PMID 22336131)
- Soot results in increased vascular endothelial growth factor production, in Serum (PMID 22336131)
